Causal activity model. Organism: Drosophila melanogaster.

1. metal-dependent deubiquitinase activity, enabled by eIF3f1 [direct assay: PMID 38279019]
   input: Tak1 [PMID 38279019]
   part of: positive regulation of peptidoglycan recognition protein signaling pathway (part of antibacterial innate immune response (part of defense response to Gram-negative bacterium)) [PMID 38279019]

Gene products: Tak1, eIF3f1

Model: Drosophila eIF3f1 mediates host immune defense by targeting dTak1 . PMID:38279019. (D.mel)